Erbb2 (MGI:MGI:95410)
Organism: Mus musculus
Type: Gene Ontology causal activity model

Annotated activities:
- Erbb2 acts causally upstream of or within motor neuron axon guidance (occurs in motor neuron; occurs in diaphragm) [PMID 10655525]
- Erbb2 acts causally upstream of or within cell surface receptor signaling pathway [GO_REF:0000008]
- Erbb2 acts causally upstream of or within myelination [PMID 10704452]
- Erbb2 acts causally upstream of or within motor neuron axon guidance (occurs in motor neuron; occurs in phrenic nerve) [PMID 10655525]
- Erbb2 acts causally upstream of or within nervous system development (results in development of peripheral nervous system) [PMID 15496447]
- Erbb2 acts causally upstream of or within positive regulation of gene expression [PMID 24364879]
- Erbb2 acts causally upstream of or within nervous system development (results in development of sympathetic ganglion) [PMID 15496447]
- Erbb2 acts causally upstream of or within heart development [PMID 9362461]
- Erbb2 acts causally upstream of or within oligodendrocyte differentiation [PMID 19139271]
- Erbb2 acts causally upstream of or within negative regulation of immature T cell proliferation in thymus [PMID 16230479]
- Erbb2 acts causally upstream of or within peripheral nervous system development [PMID 9362461]
- Erbb2 acts causally upstream of or within neuromuscular junction development [PMID 10655525]
- Erbb2 has protein binding; input Sh3tc2 [PMID 23553667]
- Erbb2 has protein binding; input Erbin [PMID 10878805]
- Erbb2 has protein tyrosine kinase activity [GO_REF:0000008]
Other statements:
- Erbb2 (located in apical plasma membrane (part of trophectoderm; part of early embryonic cell (metazoa))) [PMID 15306553]
- Erbb2 (located in cytoplasm (part of early embryonic cell (metazoa); part of trophectoderm)) [PMID 15306553]
- Erbb2 (located in cytoplasmic vesicle) [PMID 23553667]
- Erbb2 (located in myelin sheath (part of sciatic nerve; part of Schwann cell)) [PMID 15044753]
- Erbb2 (located in plasma membrane) [PMID 23553667]
- Erbb2 (part of signaling receptor complex) [PMID 23382219]